# CASTOR1 arginine-sensing complex
Organism: Homo sapiens
Complex Portal accession: CPX-2665
Also called: CASTOR1 homodimer
Assembly: Homodimer

Binds arginine, leading to the disruption of the interaction between CASTOR1 and the GATOR2 complex (CPX-6227), allowing GATOR2 to plays its role as a positive regulator of the mTORC1 pathway. In the absence of arginine, interacts with GATOR2 to negatively regulate mTORC1 activity.

Properties: Forms a rod-shaped homodimer, with the monomers associated in a side-by-side manner and rotated 180 degrees with respect to each other. Binds arginine at the interface of two putative ACT domains, enabling allosteric control of the adjacent GATOR2-binding site which triggers dissociation from GATOR2

Gene Ontology: arginine binding (GO:0034618); cellular response to L-arginine (GO:1903577); negative regulation of TORC1 signaling (GO:1904262)

Components:
1. CASTOR1 (Cytosolic arginine sensor for mTORC1 subunit 1, UniProt Q8WTX7), 2 copies

Reactome: R-HSA-9657630
PDB structures: 5GS9, 5GT7, 5GV2, 5I2C, 5GT8
Evidence: physical interaction evidence used in manual assertion (ECO:0000353); intact:EBI-30879386
References: PMID 26972053, PMID 27487210